JDP2 (Jun dimerization protein 2)
Signalling relations curated in SPIKE. Organism: Homo sapiens.

Upstream: CREB1 activates (+) JDP2 by transcription regulation. CREB1 TF target genes [Sherman 2010, PMID 20864035]
Interacts with: PGR [PMID 17347654]; IRF2BP1 (IP) [PMID 18671972]; ATF2 [PMID 18307971]